Organisms with evidence: Drosophila melanogaster, Homo sapiens, Escherichia coli str. K-12 substr. MG1655, Bacillus subtilis subsp. subtilis str. 168, Solanum lycopersicum, Arabidopsis thaliana, Lactococcus lactis, Methanocaldococcus jannaschii, Chlamydia trachomatis, Lathyrus oleraceus, Streptomyces venezuelae, Streptomyces griseus, Streptomyces sp. FR-008, Thermotoga maritima, Glycine max, Saccharomyces cerevisiae, Neomoorella thermoacetica, Methylorubrum extorquens AM1, Bacillus methanolicus, Mycoplasmoides pneumoniae M129
Source: MetaCyc

Steps:
1. GTP + H2O => H+ + formate + 7,8-dihydroneopterin 3'-triphosphate (EC 3.5.4.16)
   enzyme: GTP cyclohydrolase [Drosophila melanogaster], encoded by pu (CG9441); inhibited by Ca2+, Mn2+, Mg2+
   enzyme: GTP cyclohydrolase, gene not recorded (protein GTP cyclohydrolase I subunit)
   enzyme: GTP cyclohydrolase [Homo sapiens], encoded by GCH1 (P30793)
   enzyme: GTP cyclohydrolase, gene not recorded (protein GTP cyclohydrolase I subunit); inhibited by GTP (allosteric)
   enzyme: GTP cyclohydrolase I [Escherichia coli], encoded by folE (b2153); cofactors: Zn2+; activated by K+; inhibited by a tetrahydrobiopterin (allosteric), guanosine tetraphosphate (competitive), ADP (competitive), dTTP (competitive), UTP (competitive), phosphate (uncompetitive), dGTP (competitive), GDP (competitive), ATP (competitive); located in cytosol
   enzyme: GTP cyclohydrolase [Bacillus subtilis], encoded by folEA (BSU22780); located in cytosol
   enzyme: GTP cyclohydrolase I [Solanum lycopersicum], encoded by AY069920
   enzyme: GTP cyclohydrolase I [Arabidopsis thaliana], encoded by AF489530
2. 7,8-dihydroneopterin 3'-triphosphate + H2O => H+ + 7,8-dihydroneopterin 3'-phosphate + diphosphate (EC 3.6.1.67)
   enzyme: dihydroneopterin triphosphate pyrophosphohydrolase [Lactococcus lactis], encoded by folQ (LL1156); activated by Mg2+ (allosteric)
   enzyme: dihydroneopterin triphosphate diphosphatase [Escherichia coli], encoded by nudB (b1865); cofactors: Mg2+; inhibited by diphosphate, dTTP, 7,8-dihydroneopterin 3'-phosphate; located in cytosol
   enzyme: dihydroneopterin triphosphate pyrophosphohydrolase [Arabidopsis thaliana], encoded by NUDT1 (At1g68760); located in cytosol
3. 7,8-dihydroneopterin 3'-phosphate + H2O => D-erythro-7,8-dihydroneopterin + phosphate (EC 3.6.1.-)
   no enzyme is linked to this step in the database
4. D-erythro-7,8-dihydroneopterin => glycolaldehyde + 6-(hydroxymethyl)-7,8-dihydropterin (EC 4.1.2.25)
   enzyme: dihydroneopterin aldolase [Methanocaldococcus jannaschii], encoded by mptD (MJ0408); cofactors: Mg2+
   enzyme: dihydroneopterin aldolase, gene not recorded
   enzyme: 7,8-dihydroneopterin aldolase, gene not recorded
   enzyme: dihydroneopterin aldolase [Escherichia coli], encoded by folB (b3058); located in cytosol
   enzyme: dihydroneopterin aldolase [Chlamydia trachomatis], encoded by folB (CT_614)
   enzyme: dihydroneopterin aldolase [Solanum lycopersicum], encoded by AY422466; located in cytosol
   enzyme: dihydroneopterin aldolase [Arabidopsis thaliana], encoded by FOLB1; located in cytosol
5. 6-(hydroxymethyl)-7,8-dihydropterin + ATP => H+ + (7,8-dihydropterin-6-yl)methyl diphosphate + AMP (EC 2.7.6.3)
   enzyme: ATP:2-amino-4-hydroxy-6-hydroxymethyl-7,8-dihydropteridine 6-diphosphotransferase, gene not recorded (protein HPPK/DHPS subunit); activated by Mg2+; inhibited by 7,8-dihydropteroate (competitive), EDTA
   enzyme: 2-amino-4-hydroxy-6-hydroxymethyldihydropteridine pyrophosphokinase [Chlamydia trachomatis], encoded by folKP (CT_613)
   enzyme: 2-amino-4-hydroxy-6-hydroxymethyldihydropteridine diphosphokinase [Escherichia coli], encoded by folK (b0142); cofactors: Mg2+; located in cytosol
   enzyme: 6-hydroxymethyl-7,8-dihydropterin pyrophosphokinase [Methanocaldococcus jannaschii], encoded by mptE (MJ1634); cofactors: Mg2+
   enzyme: 2-amino-4-hydroxy-6-hydroxymethyldihydropteridine diphosphokinase [Pisum sativum], encoded by HPPK/DHPS
6. chorismate + L-glutamine => 4-amino-4-deoxychorismate + L-glutamate (EC 2.6.1.85)
   enzyme: 4-amino-4-deoxychorismate synthase [Streptomyces venezuelae], encoded by cmlB (SVEN_0920)
   enzyme: 4-amino-4-deoxychorismate synthase [Streptomyces griseus], encoded by pabAB (P32483)
   enzyme: aminodeoxychorismate synthase [Arabidopsis thaliana], encoded by ADCS (At2g28880); located in mitochondrion
   enzyme: aminodeoxychorismate synthase [Solanum lycopersicum], encoded by ADCS (Solyc04g049360); located in chromoplast
   enzyme: 4-amino-4-deoxychorismate synthase [Escherichia coli], encoded by pabB (b1812) + pabA (b3360); cofactors: Mg2+; inhibited by 6-diazo-5-oxo-L-norleucine, (3S)-3-(1-carboxylatoethenoxy)cyclohepta-1,6-diene-1-carboxylate; located in cytosol
7. 4-amino-4-deoxychorismate => H+ + 4-aminobenzoate + pyruvate (EC 4.1.3.38)
   enzyme: 4-amino-4-deoxychorismate lyase [Streptomyces sp. FR-008], encoded by pabC-1 (Q6W5R4), pabC-2 (B8Y8J0); cofactors: pyridoxal 5'-phosphate
   enzyme: aminodeoxychorismate lyase [Escherichia coli], encoded by pabC (b1096); cofactors: pyridoxal 5'-phosphate; located in cytosol
   enzyme: aminodeoxychorismate lyase [Arabidopsis thaliana], encoded by ADCL (At5g57850); located in chloroplast
   enzyme: aminodeoxychorismate lyase, gene not recorded (protein ADCL subunits)
   enzyme: aminodeoxychorismate lyase [Solanum lycopersicum], encoded by ADCL
8. (7,8-dihydropterin-6-yl)methyl diphosphate + 4-aminobenzoate => 7,8-dihydropteroate + diphosphate (EC 2.5.1.15)
   enzyme: dihydropteroate synthase [Chlamydia trachomatis], encoded by folKP (CT_613)
   enzyme: dihydropteroate synthase [Escherichia coli], encoded by folP (b3177); cofactors: Mg2+; inhibited by 7,8-dihydropteroate (competitive), N-(4-aminobenzoyl)-L-glutamate (competitive), a diaryl sulfone derivative (competitive), a sulfonamide (competitive), a 5-nitroisocytosine derivative (competitive); located in cytosol
   enzyme: (2-amino-4-hydroxy-7,8-dihydropteridin-6-yl)methyl-diphosphate:4-aminobenzoate 2-amino-4-hydroxydihydropteridine-6-methenyltransferase, gene not recorded (protein HPPK/DHPS subunit); activated by Mg2+; inhibited by 7,8-dihydropteroate (competitive), EDTA
   enzyme: dihydropteroate synthase [Pisum sativum], encoded by HPPK/DHPS
   follows step 5
9. L-glutamate + 7,8-dihydropteroate + ATP => H+ + 7,8-dihydrofolate monoglutamate + phosphate + ADP (EC 6.3.2.12)
   enzyme: dihydrofolate synthetase [Escherichia coli], encoded by folC (b2315); inhibited by 7,8-dihydrofolate monoglutamate (competitive), dihydrohomopteroate (competitive), dihydro-10-thiopteroate (competitive), dihydroisopteroate (competitive); located in cytosol
   enzyme: dihydrofolate synthetase [Arabidopsis thaliana], encoded by DHFS (At5g41480); located in mitochondrion
   enzyme: folylpolyglutamate synthase [Homo sapiens], encoded by FPGS (Q05932); located in mitochondrion
10. a 7,8-dihydrofolate + NADPH + H+ => a tetrahydrofolate + NADP+ (EC 1.5.1.3)
   enzyme: dihydrofolate reductase [Thermotoga maritima], encoded by dyrA (TM_1641); activated by Na+, urea, K+; inhibited by Ca2+, trimethoprim, methotrexate
   enzyme: dihydrofolate reductase [Escherichia coli], encoded by folA (b0048); inhibited by 1-(p-butylphenyl)-2,2-dimethyl-4,6-diamino-1,2-dihydro-s-triazine, Ba2+, Mg2+, spermine, cadaverine, trimethoprim (competitive), 2,4-diamino-6-ethyl-5,3'-(2-trifluoromethyl-4-sulphonamidophenoxy)prop-1'-yloxypyrimidine, 5-[[4-methoxy-3-(phenylmethoxy)phenyl]methyl]-2,4-pyrimidinediamine, putrescine, Cs+, pyrimethamine (competitive), 1,4-bis-{[N-(1-imino-1-guanidino-methyl)]sulfanylmethyl}-3,6-dimethyl-benzene (competitive), Rb+, Na+, 2,4-diamino-6-ethyl-5,3'-(2-trifluoromethylphenoxy)prop-1'-yloxypyrimidine (competitive), methotrexate (competitive), 2,4-diamino-6-methyl-5,3'-(3-trifluoromethylphenoxy)prop-1'-yloxypyrimidine (competitive), K+, 2,4-diamino-6-methyl-5,3'-(3-nitrophenoxy)prop-1'-yloxypyrimidine (competitive), ethylenediamine, 2,4-diamino-6-methyl-5,3'-(2-trifluoromethylphenoxy)prop-1'-yloxypyrimidine (competitive), 2,4-diamino-6-ethyl-5,3'-(2-cyclohexylphenoxy)prop-1'-yloxypyrimidine (competitive), Ca2+, spermidine; located in cytosol
   enzyme: dihydrofolate reductase [Pisum sativum], encoded by dhfrts1 (Q8L6F0); inhibited by methotrexate
   enzyme: dihydrofolate reductase [Glycine max], encoded by DHFR-TS (P51820)
   enzyme: dihydrofolate reductase [Escherichia coli], encoded by folM (b1606); inhibited by methotrexate (competitive); located in cytosol
   enzyme: dihydrofolate reductase [Homo sapiens], encoded by DHFR (P00374), DHFRL1 (Q86XF0)
11. a tetrahydrofolate + N2-formyl-N1-(5-phospho-β-D-ribosyl)glycinamide + H+ <=> an N10-formyltetrahydrofolate + N1-(5-phospho-β-D-ribosyl)glycinamide (EC 2.1.2.2)
   enzyme: phosphoribosylglycinamide formyltransferase [Escherichia coli], encoded by purN (b2500); inhibited by β-thiogardideazafolate, N10-formyl-2,4-diaminodideazafolate, N10-(bromoacetyl)-5,8-dideazafolate; located in cytosol
   enzyme: phosphoribosylglycinamide formyltransferase [Saccharomyces cerevisiae], encoded by ADE8 (YDR408C)
   enzyme: phosphoribosylglycinamide formyltransferase [Homo sapiens], encoded by GART (P22102); located in cytoplasm
12. an N10-formyltetrahydrofolate + H+ <=> a 5,10-methenyltetrahydrofolate + H2O (EC 3.5.4.9)
   enzyme: methenyltetrahydrofolate cyclohydrolase [Escherichia coli], encoded by folD (b0529); inhibited by 10-formyl-tetrahydrofolate mono-L-glutamate (competitive); located in cytosol
   enzyme: methenyltetrahydrofolate cyclohydrolase [Moorella thermoacetica], encoded by folD (Moth_1516)
   enzyme: methenyltetrahydrofolate cyclohydrolase [Homo sapiens], encoded by MTHFD2 (P13995); located in mitochondrion
   enzyme: methenyl tetrahydrofolate cyclohydrolase [Methylobacterium extorquens], encoded by fchA (MexAM1_META1p1729)
   enzyme: 5,10-methenyl-tetrahydropteroyl-[γ-Glu] 5-hydrolase (decyclizing), gene not recorded (protein CYC subunits); inhibited by 7,8-dihydrofolate monoglutamate (competitive)
   enzyme: methenyl tetrahydrofolate cyclohydrolase, gene not recorded (protein FolD)
   enzyme: methenyltetrahydrofolate cyclohydrolase [Bacillus methanolicus], encoded by folD (I3EAB7)
   enzyme: methenyltetrahydrofolate cyclohydrolase [Homo sapiens], encoded by MTHFD1 (P11586)
   enzyme: methenyltetrahydrofolate cyclohydrolase [Mycoplasma pneumoniae], encoded by folD (MPN_017)
   enzyme: 5,10-methenyltetrahydrofolate 5-hydrolase (decyclizing), gene not recorded (protein CYC subunits)
   enzyme: methenyltetrahydrofolate cyclohydrolase, encoded by folD
   enzyme: methenyltetrahydrofolate cyclohydrolase [Pisum sativum], encoded by AF030516; located in cytosol

Genes (45): pu, GCH1, folE, folEA, AY069920, AF489530, folQ, nudB, NUDT1, mptD, folB, AY422466, FOLB1, folKP, folK, mptE, HPPK/DHPS, cmlB, pabAB, ADCS, pabB, pabA, pabC-1, pabC, pabC-2, ADCL, folP, folC, DHFS, FPGS, dyrA, folA, dhfrts1, DHFR-TS, folM, DHFR, DHFRL1, purN, ADE8, GART, folD, MTHFD2, fchA, MTHFD1, AF030516

This is the pathway superpathway of tetrahydrofolate biosynthesis and salvage

Identifier: FOLSYN-PWY
Pathway class: Folate Biosynthesis
Sub-pathways: tetrahydrofolate salvage from 5,10-methenyltetrahydrofolate; superpathway of tetrahydrofolate biosynthesis
Linked pathways: 5,6,7,8-tetrahydrofolate -> folate transformations I -> folate polyglutamylation
Expected taxonomic range: Fungi; Bacteria
Key reactions: dihydrofolate reductase; dihydroneopterin aldolase; dihydrofolate reductase; dihydroneopterin aldolase
